4 reactions in ModelSEED biochemistry, ordered through shared intermediates.

1. alpha-Ribazole 5'-phosphate + Adenosylcobinamide-GDP <=> 2 H+ + GMP + adenosylcobalamin 5'-phosphate
  CobS, rxn19319; EC 2.7.8.26
2. H2O + adenosylcobalamin 5'-phosphate <=> Phosphate + Calomide
  adenosylcobalamin/alpha-ribazole phosphatase, rxn25133; EC 3.1.3.73
3. ATP + alpha-Ribazole <=> ADP + H+ + alpha-Ribazole 5'-phosphate
  unnamed reaction, rxn41259; dG'0 -3.8 +/- 1.5 kcal/mol (dGPredictor)
4. alpha-Ribazole [outside] <=> alpha-Ribazole [inside]
  unnamed reaction, rxn45366

The MetaCyc pathway above is adenosylcobalamin biosynthesis from adenosylcobinamide-GDP II.
Classes: Adenosylcobamide Biosynthesis; Cobamide de novo Biosynthesis; Cobamide Biosynthesis; Vitamin Biosynthesis; Cofactor, Prosthetic Group, Electron Carrier, and Vitamin Biosynthesis